A drug group

Class:
  Metabolizing enzyme inhibitor

Name of this drug group: CYP2C8 inhibitor
KEGG drug group DG01641

Members:
  Clopidogrel
  D07729  Clopidogrel (USP/INN)
  D00769  Clopidogrel bisulfate (USP); Clopidogrel sulfate (JP18); Clopidogrel sulfate tablets (JP18)  <JP/US>
  D10823  Clopidogrel hydrochloride
  D10824  Clopidogrel besilate
  D10513  Clopidogrel sulfate and aspirin  <JP>
  D00334  Gemfibrozil (JAN/USP/INN)  <US>
  D01980  Luliconazole (JAN/USAN/INN)  <JP/US>
  Trimethoprim
  D00145  Trimethoprim (JAN/USP/INN)  <US>
  D06236  Trimethoprim sulfate (USP)
  D08644  Trimethoprim lactate
  D11085  Trimethoprim hydrochloride
  D00285  Co-Trimoxazole (BAN)  <JP/US>
  D10753  Atazanavir and cobicistat  <US>
  D09537  Favipiravir (JAN/USAN/INN)  <JP>
  D12050  Pirtobrutinib (JAN/USAN)  <JP/US>
  D03669  Deferasirox (JAN/USAN/INN)  <JP/US>
